Tannic acid degradation in an organism that the file does not name
Subsystem of OptFlux repository model iMA871, a genome-scale metabolic model of an organism that the file does not name. It holds 1 reaction and 14 genes.

reaction | equation | compartment | EC | gene rule | PMID
251: tannin acyl hydrolase (tannase) | Tannic acid + 10 H2O_H2O -> 10 Gallic acid + alpha-D-Glucose_C6H12O6 | extracellular | 3.1.1.20 | ((((((((((((g35636 or g35388) or g172914) or g44518) or g191085) or g175881) or g189231) or g50972) or g50973) or g178324) or g38960) or g51478) or g131509) or g45118 | -